2-Acyl-sn-glycero-3-phosphoserine (cpd03558) in ModelSEED biochemistry

formula C7H12NO9PR, charge -1, mass 313.0; SMILES *C(=O)O[C@H](CO)COP(=O)([O-])OC[C@@H]([NH3+])C(=O)[O-]

KEGG C05974

Formed in:
- H2O + ps_BS <=> Carboxylic acid + 2-Acyl-sn-glycero-3-phosphoserine (rxn06562, EC 3.1.1.32)
- H2O + ps_BS <=> 2-Acyl-sn-glycero-3-phosphoserine + Fatty acid (rxn39440)